# Pritelivir (USAN/INN)
KEGG drug D12811

## Properties
* Formula: C18H18N4O3S2
* Exact mass: 402.0820
* Mol weight: 402.50

## Efficacy
* Antiviral, Helicase-primase inhibitor

## Targets
* Herpesvirus helicase-primase complex

## Pathways of the targets
* Viral replication (ko03240)

## Classification
* Antimicrobials > Antivirals > Genome replication inhibitor > Other inhibitor

## Comment
* Treatment and suppression of herpes simplex virus (HSV) infection
* Chemical structure group: DG03295

## Cross-references
* CAS: 348086-71-5
* PubChem: 497621224
